A compound

[Properties]
  Formula: C9H13N2O. C2Cl3O2
  Exact mass: 325.9992
  Mol weight: 327.5915

[Classification]
  Pesticides > Obsolete pesticides > Herbicides > Phenylurea herbicides

The compound described above: Fenuron-TCA
KEGG compound C19077
Also called: Fenuron TCA

[Cross-references]
  CAS: 4482-55-7
  PubChem: 124489749
  ChEBI: 82202
